dalpatein and dalnigrein biosynthesis

Source: MetaCyc pathway diagram

Processes:
1. unknown isoflavone => dalnigrein 7-O-β-D-apiofuranosyl-(1-6)-β-D-glucopyranoside
2. dalnigrein 7-O-β-D-apiofuranosyl-(1-6)-β-D-glucopyranoside + H2O => β-D-apiofuranosyl-(1->6)-D-glucose + dalnigrein
   catalysed by: 7- O -β-D-apiofuransyl-(1-6)-β-D-glucopyranosidase [multifunctional]
3. unknown isoflavone => dalpatein 7-O-β-D-apiofuranosyl-(1->6)-β-D-glucopyranoside
4. H2O + dalpatein 7-O-β-D-apiofuranosyl-(1->6)-β-D-glucopyranoside => dalpatein + β-D-apiofuranosyl-(1->6)-D-glucose
   catalysed by: 7- O -β-D-apiofuransyl-(1-6)-β-D-glucopyranosidase [multifunctional]

Identifier: PWY-5825
